Haem biosynthesis pathway
5-Aminolevulinic acid for fluorescence-guided surgery in pancreatic cancer: Cellular transport and fluorescence quantification studies. P.L. Labib, et al. Transl Oncol. 2021 Jan;14(1):100886. PMC7566921, F1

The haem biosynthesis pathway. Endogenous aminolevulinic acid (ALA) is synthesised in the mitochondria and acts as an early substrate for the haem biosynthesis pathway. The penultimate molecule protoporphyrin IX (PpIX) displays bright red fluorescence when excited by blue/violet light. Exogenous ALA preferentially accumulates in neoplastic cells leading to an accumulation of PpIX that can be exploited for biophotonic diagnostics. Image constructed using icons from Servier Medical Art (licensed under CC BY 3.0). (For interpretation of the references to colour in this figure legend, the reader is referred to the web version of this article.)

Automatic matches of the figure's words to Mus musculus gene names (unchecked): Slc25a38, ac, Abcg2
